An overview of targeted therapies in GBM
Pathogenetic Features and Current Management of Glioblastoma. Hong-My Nguyen, et al. Cancers (Basel). 2021 Feb;13(4):856. PMC7922739, Figure 2

An overview of targeted therapies in GBM. Classification of current targeted therapies in GBM according to the three main signaling pathway alterations of the P53, Rb, and RTK pathways.
